Relations of Homo sapiens ZNF830 in Comparative Toxicogenomics Database, through Pathway Commons

ZNF830 is affected by (-)-epigallocatechin 3-gallate [PMID 22079256]; 2-methylcholine [PMID 21179406]; FR900359 [PMID 37730182]; Lactic Acid [PMID 30851411]; Vincristine [PMID 23649840]; benzo[a]pyrene [PMID 27901495]; copper(II) sulfate [PMID 19549813]; menadione [PMID 20044591]; potassium chromate [PMID 22079256]; potassium dichromate [PMID 23718831]; urethane [PMID 28818685]; valproic acid [PMID 23179753, 25979313].